emamectin benzoate
Lepeophtheirus salmonis, Comparative Toxicogenomics Database, MeSH C108024

Emamectin benzoate results in increased expression of mRNA:
- ABCB1 (PMID 17350696)
